Regulator: NADH-ubiquinone oxidoreductase-Mitochondrial respiratory chain complex I
Type: complex
Organism: Homo sapiens
Identifier: SIGNOR-C277
Members: NDUFS8, NDUFAB1, NDUFA1, NDUFS4, NDUFB5, NDUFB3, NDUFC1, NDUFA2, NDUFS5, NDUFS7, NDUFS2, NDUFS6, NDUFB1, NDUFS3, NDUFB6, NDUFA3, NDUFB4, NDUFB8, NDUFB2, NDUFA7, NDUFC2, NDUFA10, NDUFB10, MT-ND1, MT-ND2, MT-ND3, MT-ND4L, MT-ND4, MT-ND5, MT-ND6, NDUFB7, NDUFV2, NDUFS1, NDUFV1, NDUFA8, NDUFV3, NDUFA6, NDUFA5, NDUFA9, NDUFA11, NDUFB11, NDUFA13, NDUFA12, NDUFB9

Targets:
NADH-ubiquinone oxidoreductase-Mitochondrial respiratory chain complex I (complex) up-regulates Respiratory electron transport chain (phenotype) (indirect). PMID 30030361
NADH-ubiquinone oxidoreductase-Mitochondrial respiratory chain complex I (complex) up-regulates the quantity of NAD(1-) (small molecule) by chemical modification. PMID 12231006
NADH-ubiquinone oxidoreductase-Mitochondrial respiratory chain complex I (complex) up-regulates the quantity of ubiquinol-10 (small molecule) by chemical modification. PMID 12231006
NADH-ubiquinone oxidoreductase-Mitochondrial respiratory chain complex I (complex) down-regulates the quantity of NADH(2-) (small molecule) by chemical modification. PMID 12231006
NADH-ubiquinone oxidoreductase-Mitochondrial respiratory chain complex I (complex) down-regulates the quantity of coenzyme Q10 (small molecule) by chemical modification. PMID 12231006
NADH-ubiquinone oxidoreductase-Mitochondrial respiratory chain complex I (complex) up-regulates the quantity of hydron (chemical) by relocalization. PMID 12231006